An enzyme class
Reactions measured:
- H2O + GTP <-> Phosphate + GDP

EC 3.6.5.2, small monomeric GTPase (SABIO-RK enzyme)
Other names: GTP phosphohydrolase (cell-regulating)
Class: Hydrolases > Acting on acid anhydrides > Acting on GTP to facilitate cellular and subcellular movement